Reaction: (S)-2-Formylglutarate (MNXM1099873) + NH4(+) (MNXM729302) = 1,4,5,6-tetrahydro-6-oxonicotinate (MNXM2168) + 2 H2O (WATER)
Not balanced or not checked.

The same reaction in each source database:
- SABIO-RK: 2 H2O + 1,4,5,6-Tetrahydro-6-oxonicotinate = NH3 + (S)-2-Formylglutarate

Names: enamidase
EC numbers: 3.5.2.18 (enamidase)
Source identifiers: SABIO-RK 14709
MetaNetX MNXR172543
